MNXR177500: RXN-9571.c

Reaction: 4-hydroxy-2,5-dimethyl-furan-3(2H)-one (MNXM727073) = furaneol (enol form) (MNXM727074)
Mass and charge balanced.

The same reaction in each source database:
- ModelSEED rxn25673 (RXN-9571.c): 4-hydroxy-2,5-dimethyl-3(2H)-furanone = furaneol (enol form)
